# 5-keto-4-deoxy-D-glucarate aldolase (garL, b3126, UniProt P23522); also called KDGluc aldolase, KDGlucA, 2-dehydro-3-deoxy-D-glucarate aldolase, 2-keto-3-deoxy-D-glucarate aldolase, 5-dehydro-4-deoxy-D-glucarate aldolase, Alpha-keto-beta-deoxy-D-glucarate aldolase

Organism: Escherichia coli K-12 MG1655
EC: 4.1.2.20
General function: Involved in carbon-carbon lyase activity
Specific function: Catalyzes the reversible retro-aldol cleavage of both 5- keto-4-deoxy-D-glucarate and 2-keto-3-deoxy-D-glucarate to pyruvate and tartronic semialdehyde

## Pathways
superpathway of D-glucarate and D-galactarate degradation (PW000795)

## Metabolites
2-Dehydro-3-deoxy-D-glucarate; 5-Dehydro-4-deoxy-D-glucarate; 5-dehydro-4-deoxy-D-glucarate(2−); Pyruvic acid; Tartronate semialdehyde

## Gene Ontology
Function: carbon-carbon lyase activity; catalytic activity; lyase activity
Process: cellular aromatic compound metabolic process; cellular metabolic process; metabolic process

## References
PMID 9278503, PMID 16738553, PMID 9772162, PMID 10921867, PMID 1705543, PMID 10762278